A drug

Properties
- Formula: C11H12N2O2
- Exact mass: 204.0899
- Mol weight: 204.22

Efficacy
- Antiepileptic

Class
- Neuropsychiatric agent
- DG03199  Antiepileptic agent
- DG02031  Hydantoin antiepileptic

The drug described above: Ethotoin (JAN/USP/INN)
KEGG drug D00708
Also called: Accenon (TN); Peganone (TN)

Classification
- Anatomical Therapeutic Chemical (ATC) classification > N NERVOUS SYSTEM > N03 ANTIEPILEPTICS > N03A ANTIEPILEPTICS > N03AB Hydantoin derivatives > N03AB01 Ethotoin
- USP drug classification > Anticonvulsants > Sodium Channel Agents > Ethotoin
- Therapeutic category of drugs in Japan > 1  Agents affecting nervous system and sensory organs > 11  Agents affecting central nervous system > 113  Antiepileptics > 1132  Hydantoins
- Drug groups > Neuropsychiatric agent > DG03199  Antiepileptic agent > DG02031  Hydantoin antiepileptic
- Drug classes > Neuropsychiatric agent > DG03199  Antiepileptic agent

Comment
- Hydantoin derivative
- Same as: C07839
- Therapeutic category: 1132
- ATC code: N03AB01
- Product: D00708<JP>

Cross-references
- CAS: 86-35-1
- PubChem: 7847773
- LigandBox: D00708
- NIKKAJI: J3.894F
